Pathway figure: Traditional Chinese medicine compounds modulate signaling pathways to improve cardiac-related pathology
Paper: Traditional Chinese medicine compounds modulate signaling pathways to improve cardiac-related pathology. Luwen Zhang, et al. Front Pharmacol. 2025;16(NA). PMC12000890, F4
Possible Homo sapiens genes, matched automatically to the figure's text: KEAP1, SIRT3, CAT

Caption: Schematic diagram of the oxidative stress signaling pathway (By Figdraw)
